Schematic drawing demonstrating the previously uncharacterized mechanism involved in the inhibition of lipopolysaccharide (LPS)-induced inflammatory responses by ubiquitin-fold modifier 1 (Ufm1) through the nuclear factorKB (NFKB) pathway
Ufm1 inhibits LPS-induced endothelial cell inflammatory responses through the NF-κB signaling pathway. Yuan-Yuan Li, et al. Int J Mol Med. 2017 May;39(5):1119-1126. PMC5403479, Figure 6

Schematic drawing demonstrating the previously uncharacterized mechanism involved in the inhibition of lipopolysaccharide (LPS)-induced inflammatory responses by ubiquitin-fold modifier 1 (Ufm1) through the nuclear factor-κB (NF-κB) pathway.

Automatic matches of the figure's words to Homo sapiens gene names (unchecked): IL18, IL12B, NFKB1, IL6, UFM1, TLR4, IL12A, NFKBIA, IRF6, TNF, CCL2
